A drug

## Properties
- Type: Antibody-drug conjugate

## Efficacy
- Antineoplastic, Radioactive agent, Anti-CEA antibody

## Targets
- CEACAM

The drug described above: Yttrium Y 90 labetuzumab tetraxetan (USAN)
KEGG drug D06351

## Classification
- Target-based classification of drugs > Cell surface molecules and ligands > Cell adhesion molecules: Ig superfamiy > CAMs > CEACAM

## Comment
- Radioimmunotherapy (RAIT) for CEA-expressing tumors in colorectal, pancreatic, lung, breast, ovarian, and medullary thyroid cancer

## Cross-references
- CAS: 501423-30-9
- PubChem: 47208008
